Curated chemical-gene interactions, Comparative Toxicogenomics Database
Organism: Homo sapiens

Interactions in context:
- the compound inhibits the reaction [Cocaine promotes the reaction [[SIGMAR1 protein binds to DRD1 protein] which results in increased phosphorylation of and results in increased activity of MAPK1 protein]] (PMID 20956312)
- the compound inhibits the reaction [Cocaine promotes the reaction [[SIGMAR1 protein binds to DRD1 protein] which results in increased phosphorylation of and results in increased activity of MAPK3 protein]] (PMID 20956312)
- the compound inhibits the reaction [SK&F 81297 promotes the reaction [[SIGMAR1 protein binds to DRD1 protein] which results in increased phosphorylation of and results in increased activity of MAPK1 protein]] (PMID 20956312)
- the compound inhibits the reaction [SK&F 81297 promotes the reaction [[SIGMAR1 protein binds to DRD1 protein] which results in increased phosphorylation of and results in increased activity of MAPK3 protein]] (PMID 20956312)
- the compound binds to and results in decreased activity of SIGMAR1 protein (PMID 20956312)

Compound: 1-propyl-5-(3-p-tolylisoxazol-5-yl)-1,2,3,6-tetrahydropyridine (MeSH C107238)
